Pathway figure: Molecular mechanisms linking dietary restriction to lipid metabolism and health benefits
Paper: Dietary Restriction and Lipid Metabolism: Unveiling Pathways to Extended Healthspan. Hye-Yeon Lee, et al. Nutrients. 2024 Dec;16(24). PMC11678862, F1
Possible Homo sapiens genes, matched automatically to the figure's text: IGF1, PTEN, TSC2, TSC1, RHEB, CYP7A1

Caption: Molecular mechanisms linking dietary restriction to lipid metabolism and health benefits. The figure illustrates the molecular pathways influenced by dietary restriction (DR) and their effects on lipid metabolism and overall health. Key pathways include NAD+-dependent sirtuin signaling, the TOR pathway, AMPK activation, and insulin/IGF-1 signaling, which collectively regulate metabolic processes. By reducing energy intake, DR enhances mitochondrial β-oxidation, promoting the breakdown of fatty acids to generate energy, while increasing NAD+ levels to activate SIRT1, further driving lipid catabolism. DR also suppresses insulin/IGF-1 signaling by activating the TSC1/2 complex to inhibit mTORC1, shifting the cellular focus from anabolic processes to lipid utilization and autophagy. Additionally, FOXO transcription factors, activated by DR, upregulate genes involved in lipid breakdown and metabolic adaptation, supporting efficient fat utilization and stress resistance. In the liver, DR enhances cholesterol metabolism by activating CYP7A1, facilitating the conversion of cholesterol into bile acids to maintain lipid homeostasis. Furthermore, DR reduces circulating levels of cholesterol, adipokines, glucose, and insulin, promoting lipid catabolism, metabolic adaptation, stress resistance, and longevity. These coordinated changes highlight DR’s critical role in optimizing energy balance, lowering the risk of metabolic diseases, and extending the healthspan
